MNXR99265: Beta oxidation of fatty acid

Reaction: octanoyl-CoA (MNXM1093479) + NADH (MNXM10) + acetyl-CoA (MNXM1104266) + FADH2 (MNXM1105762) + NADP(+) (MNXM5) = FAD (MNXM1364149) + C10:1 fatty acyl-coa, derived from C18:2 (MNXM164609) + CoA (MNXM727276) + NADPH (MNXM738702) + NAD(+) (MNXM8) + H2O (WATER)
Not balanced or not checked.
Compounds:
- octanoyl-CoA (MNXM1093479; chebi:57386), C29H46N7O17P3S, charge -4, SMILES CCCCCCCC(=O)SCCNC(=O)CCNC(=O)[C@H](O)C(C)(C)COP(=O)([O-])OP(=O)([O-])OC[C@H]1O[C@@H](N2C=NC3=C2N=CN=C3N)[C@H](O)[C@@H]1OP(=O)([O-])[O-]
- NADH (MNXM10; chebi:57945), C21H27N7O14P2, charge -2, SMILES NC(=O)C1=CN([C@@H]2O[C@H](COP(=O)([O-])OP(=O)([O-])OC[C@H]3O[C@@H](N4C=NC5=C4N=CN=C5N)[C@H](O)[C@@H]3O)[C@@H](O)[C@H]2O)C=CC1
- acetyl-CoA (MNXM1104266; chebi:57288), C23H34N7O17P3S, charge -4, SMILES CC(=O)SCCNC(=O)CCNC(=O)[C@H](O)C(C)(C)COP(=O)([O-])OP(=O)([O-])OC[C@H]1O[C@@H](N2C=NC3=C2N=CN=C3N)[C@H](O)[C@@H]1OP(=O)([O-])[O-]
- FADH2 (MNXM1105762; chebi:58307), C27H33N9O15P2, charge -2, SMILES CC1=CC2=C(C=C1C)N(C[C@H](O)[C@H](O)[C@H](O)COP(=O)([O-])OP(=O)([O-])OC[C@H]1O[C@@H](N3C=NC4=C3N=CN=C4N)[C@H](O)[C@@H]1O)C1=C(N2)C(=O)NC(=O)N1
- NADP(+) (MNXM5; chebi:58349), C21H25N7O17P3, charge -3, SMILES NC(=O)C1=CC=C[N+]([C@@H]2O[C@H](COP(=O)([O-])OP(=O)([O-])OC[C@H]3O[C@@H](N4C=NC5=C4N=CN=C5N)[C@H](OP(=O)([O-])[O-])[C@@H]3O)[C@@H](O)[C@H]2O)=C1
- FAD (MNXM1364149; chebi:57692), C27H33N9O15P2, charge 0, SMILES CC1=CC2=C(C=C1C)N(C[C@H](O)[C@H](O)[C@H](O)COP(=O)(O)OP(=O)(O)OC[C@H]1O[C@@H](N3C=NC4=C3N=CN=C4N)[C@H](O)[C@@H]1O)C1=NC(=O)NC(=O)C1=N2
- C10:1 fatty acyl-coa, derived from C18:2 (MNXM164609; biggM:c101_4Ecoa)
- CoA (MNXM727276; chebi:57287), C21H32N7O16P3S, charge -4, SMILES CC(C)(COP(=O)([O-])OP(=O)([O-])OC[C@H]1O[C@@H](N2C=NC3=C2N=CN=C3N)[C@H](O)[C@@H]1OP(=O)([O-])[O-])[C@@H](O)C(=O)NCCC(=O)NCCS
- NADPH (MNXM738702; chebi:57783), C21H26N7O17P3, charge -4, SMILES NC(=O)C1=CN([C@@H]2O[C@H](COP(=O)([O-])OP(=O)([O-])OC[C@H]3O[C@@H](N4C=NC5=C4N=CN=C5N)[C@H](OP(=O)([O-])[O-])[C@@H]3O)[C@@H](O)[C@H]2O)C=CC1
- NAD(+) (MNXM8; chebi:57540), C21H26N7O14P2, charge -1, SMILES NC(=O)C1=CC=C[N+]([C@@H]2O[C@H](COP(=O)([O-])OP(=O)([O-])OC[C@H]3O[C@@H](N4C=NC5=C4N=CN=C5N)[C@H](O)[C@@H]3O)[C@@H](O)[C@H]2O)=C1
- H2O (WATER; mnx:WATER), H2O, charge 0, SMILES [H]O[H]

The same reaction in each source database:
- BiGG FAOXC101_4Em (Beta oxidation of fatty acid): Acetyl-CoA + Flavin adenine dinucleotide reduced + Nicotinamide adenine dinucleotide - reduced + Nicotinamide adenine dinucleotide phosphate + Octanoyl-CoA (n-C8:0CoA) = Coenzyme A + Flavin adenine dinucleotide oxidized + H2O H2O + Nicotinamide adenine dinucleotide + Nicotinamide adenine dinucleotide phosphate - reduced + C10:1 fatty acyl-coa, derived from C18:2
